Differentially expressed genes (DEGs) under 40 MPa in nitrogen and carbohydrate metabolism pathways
High hydrostatic pressure enhances chitinase activity and reveals metabolic regulation via transcriptomics in an abyssal fungus Purpureocillium lilacinum FDZ8Y1. Shenao Hu, et al. Microb Cell Fact. 2026;25(NA). PMC12798034, F5

Overview of differentially expressed genes (DEGs) under 40 MPa in nitrogen and carbohydrate metabolism pathways. (a) Nitrogen metabolism pathway. (b) Galactose, sucrose, and starch metabolism pathways. Genes marked in red, and black represent upregulated and non-significantly expressed genes under high hydrostatic pressure (HHP), respectively. Square-dotted arrows indicate partially omitted metabolic conversions, while dashed lines represent interconnected metabolic processes
